Organism: Saccharophagus degradans 2-40
Source: RegPrecise 3
Regulator type: Transcription factor
Size: 2 genes in 1 operons
Method: comparative genomics reconstruction; positions are relative to the first gene's start codon

Regulated operons:
- PF02567-PF01063. Site: AACAGTT-(18)-TACAGTT-(12)-AACTGTA-(24)-AACTGTA at -228 (score 16.4). Genes: PF02567 (Sde_3058): Phenazine biosynthesis PhzC/PhzF protein; PF01063 (Sde_3057): Aminotransferase, class IV.

Regulon: YjiR2 regulon
Biological process: Metabolite transport
Regulator family: GntR/MocR
Regulator locus tag: Sde_3059
Regulog: YjiR2 - Oceanospirillales/Alteromonadales
